Possible Homo sapiens genes, matched automatically to the figure's text: TRADD, TRAF2, RIPK1, FADD, CASP8, RIPK3, MTOR, MLKL

Caption: mTOR regulates necroptosis via various mechanisms. mTOR inhibits autophagy, which suppresses necroptosis by disturbing the interaction between RIPK1 and RIPK3. Autophagy specifically recognizes and degrades ubiquitinated RIPK3 and negatively affects necroptosis. Furthermore, damaged mitochondria are the primary source of ROS, which can activate RIPK1 directly and promote the interaction between RIPK1 and RIPK3, facilitating the assembly of necrosomes. Mitophagy restrains ROS production by eliminating injured mitochondria. Furthermore, RIPK1 can be activated by mTOR directly through phosphorylation. mTOR can elevate the level of TNRα mRNA and promote the autocrine effect of TNFα by activating the JNK pathway, both of which can boost necroptosis. Tipping the balance of the redox reaction is another approach for mTOR to regulate necroptosis. p62 assists with the release and stabilization of Nrf2 by counteracting Keap1, and the released Nrf2 translocates to the nucleus and governs the expression of genes associated with antioxidant defense to antagonize necroptosis. mTOR displays bidirectional effects on this process. On the one hand, mTOR inhibits p62 to promote necroptosis, thereby suppressing the antioxidant reaction. In contrast, mTOR promotes nuclear translocation to inhibit necroptosis. TNF-α, tumor necrosis factor-α; TNFR1, tumor necrosis factor receptor; TRADD, TNF receptor type 1 associated death domain; TRAF2, TNF receptor associated factor 2; RIPK, receptor-interacting serine-threonine kinase; LUBAC, linear ubiquitin chain assembly complex; cIAP1/2, cellular inhibitors of apoptosis 1/2; TAK1, transforming growth factor-β-activated kinase1; TAB2, TAK1-binding protein2; IKKα/β, IKK complex constituted of IκB kinase α/β; NEMO, NF-κB essential modulator; MAPK, mitogen-activated protein kinase; CYLD, Cylindromatosis; OTULIN, OTU deubiquitinase with linear linkage specificity; cFLIP, cellular FLICE-like inhibitory protein; CASP, caspase; FADD, Fas associated death domain; DISC, death-inducing signaling complex; MLKL, mixed lineage kinase domain-like protein; TLR, toll-like receptor; TRIF, Toll/IL-1 receptor domain-containing adaptor protein inducing interferon-β; dsRNA, double-stranded RNA; LPS, lipopolysaccharide; ROS, reactive oxygen species; Nrf2, nuclear factor-erythroid 2-related factor 2; Keap1, Kelch-like ECH-associated protein 1.
Paper: Advances in the regulatory mechanisms of mTOR in necroptosis. Yawen Xie, et al. Front Immunol. 2023;14:1297408. PMC10757967, F3
Pathway figure: Advances in the regulatory mechanisms of mTOR in necroptosis
